Ligand: S24014
Type: synthetic organic

Targets:
- MT1 receptor [MTNR1A] (agonist, partial agonist; pKi 7.5; human; PMID 12764576)
- MT2 receptor [MTNR1B] (agonist, partial agonist; pKi 9.6; human; PMID 12764576)